Reaction class: C1a-C2a:N4y+*-*+O0:*-*
KEGG reaction class RC01797 (atom-type changes at the reaction centre, the different atoms and the matched atoms)

## Substrate-product pairs
- Formaldehyde / Theophylline
- Formaldehyde / Theobromine
- Formaldehyde / Caffeine
- Formaldehyde / 1,7-Dimethylxanthine
- Formaldehyde / 7-Methylxanthine
- Formaldehyde / 3-Methylxanthine
- Formaldehyde / 1-Methylxanthine

## Reactions
- Caffeine + NADPH + Oxygen + H+ <=> 1,7-Dimethylxanthine + NADP+ + Formaldehyde + H2O (R07939)
- Caffeine + NADH + H+ + Oxygen <=> 1,7-Dimethylxanthine + NAD+ + Formaldehyde + H2O (R07954)
- Caffeine + NADH + H+ + Oxygen <=> Theobromine + NAD+ + Formaldehyde + H2O (R07955)
- Caffeine + NADPH + H+ + Oxygen <=> Theobromine + NADP+ + Formaldehyde + H2O (R07956)
- 1,7-Dimethylxanthine + NADH + H+ + Oxygen <=> 7-Methylxanthine + NAD+ + Formaldehyde + H2O (R07957)
- 1,7-Dimethylxanthine + NADPH + H+ + Oxygen <=> 7-Methylxanthine + NADP+ + Formaldehyde + H2O (R07958)
- 1,7-Dimethylxanthine + NADH + H+ + Oxygen <=> 1-Methylxanthine + NAD+ + Formaldehyde + H2O (R07959)
- 1,7-Dimethylxanthine + NADPH + H+ + Oxygen <=> 1-Methylxanthine + NADP+ + Formaldehyde + H2O (R07960)
- Theobromine + NADH + H+ + Oxygen <=> 7-Methylxanthine + NAD+ + Formaldehyde + H2O (R07961)
- Theobromine + NADPH + H+ + Oxygen <=> 7-Methylxanthine + NADP+ + Formaldehyde + H2O (R07962)
- Theobromine + NADH + H+ + Oxygen <=> 3-Methylxanthine + NAD+ + Formaldehyde + H2O (R07963)
- Theobromine + NADPH + H+ + Oxygen <=> 3-Methylxanthine + NADP+ + Formaldehyde + H2O (R07964)
- 7-Methylxanthine + NADH + H+ + Oxygen <=> Xanthine + NAD+ + Formaldehyde + H2O (R07965)
- 7-Methylxanthine + NADPH + H+ + Oxygen <=> Xanthine + NADP+ + Formaldehyde + H2O (R07966)
- 3-Methylxanthine + NADH + H+ + Oxygen <=> Xanthine + NAD+ + Formaldehyde + H2O (R07967)
- 3-Methylxanthine + NADPH + H+ + Oxygen <=> Xanthine + NADP+ + Formaldehyde + H2O (R07968)
- 1-Methylxanthine + NADH + H+ + Oxygen <=> Xanthine + NAD+ + Formaldehyde + H2O (R07969)
- 1-Methylxanthine + NADPH + H+ + Oxygen <=> Xanthine + NADP+ + Formaldehyde + H2O (R07970)
- Caffeine + NADH + H+ + Oxygen <=> Theophylline + NAD+ + Formaldehyde + H2O (R07971)
- Caffeine + NADPH + H+ + Oxygen <=> Theophylline + NADP+ + Formaldehyde + H2O (R07972)
- Theophylline + NADH + H+ + Oxygen <=> 3-Methylxanthine + NAD+ + Formaldehyde + H2O (R07973)
- Theophylline + NADPH + H+ + Oxygen <=> 3-Methylxanthine + NADP+ + Formaldehyde + H2O (R07974)
- Theophylline + NADH + H+ + Oxygen <=> 1-Methylxanthine + NAD+ + Formaldehyde + H2O (R07975)
- Theophylline + NADPH + H+ + Oxygen <=> 1-Methylxanthine + NADP+ + Formaldehyde + H2O (R07976)

## Orthologs
- cytochrome P450 family 1 subfamily A2 [EC:1.14.14.1] (K07409)
- methylxanthine N1-demethylase [EC:1.14.13.178] (K21722)
- methylxanthine N3-demethylase [EC:1.14.13.179] (K21723)
- 7-methylxanthine demethylase [EC:1.14.13.128] (K21724)
